MNXR123353: RXN0-6985.c

Reaction: L-alanine + L-methionine = L-methionyl-L-alanine + H2O
Mass and charge balanced.
Compounds:
- L-alanine (MNXM1105732; chebi:57972), C3H7NO2, charge 0, SMILES C[C@H]([NH3+])C(=O)[O-]
- L-methionine (MNXM738804; chebi:57844), C5H11NO2S, charge 0, SMILES CSCC[C@H]([NH3+])C(=O)[O-]
- L-methionyl-L-alanine (MNXM61647; chebi:74394), C8H16N2O3S, charge 0, SMILES CSCC[C@H]([NH3+])C(=O)N[C@@H](C)C(=O)[O-]
- H2O (WATER; mnx:WATER), H2O, charge 0, SMILES [H]O[H]
EC numbers: 3.4.13.18 (cytosol non-specific dipeptidase)

The same reaction in each source database:
- MetaCyc RXN0-6985: L-methionyl-L-alanine dipeptide + H2O => L-methionine + L-alanine
- Rhea 37331: L-methionyl-L-alanine + H2O = L-methionine + L-alanine
- ModelSEED rxn18039 (RXN0-6985.c): H2O + met-ala = L-Alanine + L-Methionine
- VMH METALA1c: Water + L-methionyl-L-alanine => L-alanine + L-methionine
